adrogolide hydrochloride
organism not stated, Comparative Toxicogenomics Database, MeSH C095428

Interactions in context:
- adrogolide hydrochloride binds to and results in increased activity of DRD1 protein (PMID 10227086, 10911927, 11176963)
